Enzyme: F-actin monooxygenase
EC 1.14.13.225
Class: Oxidoreductases > Acting on paired donors, with incorporation or reduction of molecular oxygen > With NADH or NADPH as one donor, and incorporation of one atom of oxygen into the other donor
Systematic name: [F-actin]-L-methionine,NADPH:O2 S-oxidoreductase
Also called: MICAL (gene name)

[Reaction]
[F-actin]-L-methionine + NADPH + O2 + H+ = [F-actin]-L-methionine-(R)-S-oxide + NADP+ + H2O

[Reactions in KEGG]
[F-actin]-L-methionine + NADPH + Oxygen + H+ <=> [F-actin]-L-methionine-(R)-S-oxide + NADP+ + H2O (R11425)

[Substrates]
[F-actin]-L-methionine; NADPH; O2; H+

[Products]
[F-actin]-L-methionine-(R)-S-oxide; NADP+; H2O

[Comment]
The enzyme, characterized from the fruit fly Drosophila melanogaster, is a multi-domain oxidoreductase that acts as an F-actin disassembly factor. The enzyme selectively reduces two L-Met residues of F-actin, causing fragmentation of the filaments and preventing repolymerization [1]. Free methionine is not a substrate [2]. The reaction is stereospecific and generates the (R)-sulfoxide [3]. In the absence of substrate, the enzyme can act as an NAD(P)H oxidase (EC 1.6.3.1) [4,5].

[Orthologs]
F-actin monooxygenase (MICAL, K19947): human MICAL3, MICAL1, MICAL2

[History]
EC 1.14.13.225 created 2016

[References]
Hung RJ et al. Mical links semaphorins to F-actin disassembly. Nature 463:823-7 (2010) PMID:20148037
Hung RJ et al. Direct redox regulation of F-actin assembly and disassembly by Mical. Science 334:1710-3 (2011) PMID:22116028
Hung RJ et al. SelR reverses Mical-mediated oxidation of actin to regulate F-actin dynamics. Nat Cell Biol 15:1445-54 (2013) PMID:24212093
Zucchini D et al. Kinetic and spectroscopic characterization of the putative monooxygenase domain of human MICAL-1. Arch Biochem Biophys 515:1-13 (2011) PMID:21864500
Vitali T et al. Properties and catalytic activities of MICAL1, the flavoenzyme involved in cytoskeleton dynamics, and modulation by its CH, LIM and C-terminal domains. Arch Biochem Biophys 593:24-37 (2016) PMID:26845023
